iECABU_c1320: Lysine Metabolism
Organism: Escherichia coli ABU 83972
3 reactions and 3 genes.

- 2 H2O + NAD+ + Piperideine -> 5-Aminopentanoate + H+ + NADH in the cytosol. Piperideine dehydrogenase (EC 1.5.1), encoded by garR [ECABU_c35380]. MetaNetX MNXR103138.
- H2O + NAD+ + 5-Oxopentanoate <-> Glutarate + 2 H+ + NADH in the cytosol. Glutarate-semialdehyde:NAD+ oxidoreductase (EC 1.2.1.20), encoded by gabD [ECABU_c29240]. Rhea 12065, 12064; KEGG R02401; MetaNetX MNXR102248.
- ATP + CoA + Glutarate -> ADP + Glutaryl-CoA mitochondria + Phosphate in the cytosol. Glutaryl-CoA synthetase (EC 6.2.1.6), encoded by sucD [ECABU_c07740]. Rhea 14172, 14169; KEGG R02402; MetaNetX MNXR100212.

Genes: garR, gabD, sucD